Gene list: MERIGOUT_NH4NO3+CO(NH2)2_NH4NO3_SHOOTT_UP
Species: Arabidopsis thaliana
Database: PlantGSEA
Description: Upregulated in shoot between [NH4NO3 +CO(NH2)2]- and [NH4NO3]-Arabidopsis grown plants (reference). (TableS5 PubmedID:18508958)
Collection: Literature

Genes (88):
- WR3 (nitrate transmembrane transporter)
- AT1G72070 (Chaperone DnaJ-domain superfamily protein)
- GSR 1 (uncharacterized protein)
- CPN10 (chaperonin 10)
- SAG24 (senescence associated gene 24)
- AT1G19960 (transcription factor)
- RNS1 (ribonuclease 1)
- AT4G27790 (Calcium-binding EF hand family protein)
- MT2A (metallothionein 2A)
- AT2G38870 (Serine protease inhibitor, potato inhibitor I-type family protein)
- AT4G39670 (Glycolipid transfer protein (GLTP) family protein)
- NIT2 (nitrilase 2)
- AT1G74010 (Calcium-dependent phosphotriesterase superfamily protein)
- SRG1 (senescence-related gene 1)
- AT1G65690 (Late embryogenesis abundant (LEA) hydroxyproline-rich glycoprotein family)
- DIN2 (Glycosyl hydrolase superfamily protein)
- AT1G56150 (SAUR-like auxin-responsive protein family)
- AT3G02480 (Late embryogenesis abundant protein (LEA) family protein)
- NAC053 (NAC domain containing protein 53)
- AT4G22490 (Bifunctional inhibitor/lipid-transfer protein/seed storage 2S albumin superfamily protein)
- AT2G21640 (marker for oxidative stress response protein)
- AT1G30700 (FAD-binding Berberine family protein)
- AT4G15610 (Uncharacterized protein family (UPF0497))
- AT5G05220 (uncharacterized protein)
- AT3G47670 (Plant invertase/pectin methylesterase inhibitor superfamily protein)
- BCB (blue-copper-binding protein)
- PLA2A (phospholipase A 2A)
- GSTU10 (glutathione S-transferase TAU 10)
- TAT3 (tyrosine aminotransferase 3)
- NAC019 (NAC domain containing protein 19)
- PUT1 (Amino acid permease family protein)
- MSS1 (Major facilitator superfamily protein)
- JAL23 (jacalin-related lectin 23)
- AT3G22620 (Bifunctional inhibitor/lipid-transfer protein/seed storage 2S albumin superfamily protein)
- LTP6 (lipid transfer protein 6)
- DR4 (drought-repressed 4)
- AT5G09270 (uncharacterized protein)
- PAP1 (production of anthocyanin pigment 1)
- SOT12 (sulfotransferase 12)
- FKBP53 (FK506 BINDING PROTEIN 53)
- WRKY75 (WRKY DNA-binding protein 75)
- AT5G19890 (Peroxidase superfamily protein)
- GLYI4 (Lactoylglutathione lyase / glyoxalase I family protein)
- PSK4 (phytosulfokine 4 precursor)
- AT5G56940 (Ribosomal protein S16 family protein)
- AT4G22520 (Bifunctional inhibitor/lipid-transfer protein/seed storage 2S albumin superfamily protein)
- AT2G45220 (Plant invertase/pectin methylesterase inhibitor superfamily)
- TI1 (trypsin inhibitor protein 1)
- AT1G13340 (Regulator of Vps4 activity in the MVB pathway protein)
- AT1G21520 (uncharacterized protein)
- KTI1 (kunitz trypsin inhibitor 1)
- AT2G25450 (2-oxoglutarate (2OG) and Fe(II)-dependent oxygenase superfamily protein)
- TH8 (thioredoxin H-type 8)
- SAD2 (ARM repeat superfamily protein)
- PR4 (pathogenesis-related 4)
- BGLU11 (beta glucosidase 11)
- UMAMIT44 (nodulin MtN21 /EamA-like transporter family protein)
- WRKY60 (WRKY DNA-binding protein 60)
- AT1G67750 (Pectate lyase family protein)
- AT5G06190 (uncharacterized protein)
- AT2G16790 (P-loop containing nucleoside triphosphate hydrolases superfamily protein)
- NRT2.6 (high affinity nitrate transporter 2.6)
- ZF14 (MATE efflux family protein)
- GRP9 (GLYCINE RICH PROTEIN 9)
- ICK1 (Cyclin-dependent kinase inhibitor family protein)
- SDR4 (NAD(P)-binding Rossmann-fold superfamily protein)
- ARCK1 (Protein kinase superfamily protein)
- MPL1 (Myzus persicae-induced lipase 1)
- AT4G34950 (Major facilitator superfamily protein)
- NATA1 (Acyl-CoA N-acyltransferases (NAT) superfamily protein)
- LCR67 (low-molecular-weight cysteine-rich 67)
- AT2G43460 (Ribosomal L38e protein family)
- AT2G38240 (2-oxoglutarate (2OG) and Fe(II)-dependent oxygenase superfamily protein)
- PCR1 (PLANT CADMIUM RESISTANCE 1)
- AT1G76960 (uncharacterized protein)
- UPI (Serine protease inhibitor, potato inhibitor I-type family protein)
- GSTU7 (glutathione S-transferase tau 7)
- CHI (chitinase)
- NSP5 (nitrile specifier protein 5)
- MLO12 (Seven transmembrane MLO family protein)
- LHT1 (lysine histidine transporter 1)
- AGT3 (alanine:glyoxylate aminotransferase 3)
- ChlAKR (NAD(P)-linked oxidoreductase superfamily protein)
- AT3G29034 (uncharacterized protein)
- AAC2 (ADP/ATP carrier 2)
- SAG13 (senescence-associated gene 13)
- AT1G54410 (dehydrin family protein)
- AT2G43620 (Chitinase family protein)
